Left side:
- GMP [guanosine 5'-monophosphate(2−)]: CHEBI:58115; formula C10H12N5O8P, charge -2; SMILES Nc1nc2c(ncn2[C@@H]2O[C@H](COP(=O)([O-])[O-])[C@@H](O)[C@H]2O)c(=O)[nH]1
- H2O [water]: CHEBI:15377; formula H2O, charge 0; SMILES O
Right side:
- guanosine: CHEBI:16750; formula C10H13N5O5, charge 0; SMILES Nc1nc2c(ncn2[C@@H]2O[C@H](CO)[C@@H](O)[C@H]2O)c(=O)[nH]1
- phosphate [hydrogenphosphate]: CHEBI:43474; formula HO4P, charge -2; SMILES O=P([O-])([O-])O
Reaction SMILES (left to right): NC1=NC2=C(N=CN2[C@@H]2O[C@H](COP(=O)([O-])[O-])[C@@H](O)[C@H]2O)C(=O)N1.[H]O[H]>>NC1=NC2=C(N=CN2[C@@H]2O[C@H](CO)[C@@H](O)[C@H]2O)C(=O)N1.O=P([O-])([O-])O
Status: approved, chemically balanced.

Enzymes curated in Swiss-Prot (22 proteins, 13 organisms):
- Escherichia coli (strain K12): surE, 5'/3'-nucleotidase SurE (P0A840; experimental; PMID:15489502)
- Gallus gallus (Chicken): NT5C2, Cytosolic purine 5'-nucleotidase (Q5ZIZ4; physiological direction left-to-right; experimental; PMID:6060459)
- Homo sapiens (Human): ENPP3, Ectonucleotide pyrophosphatase/phosphodiesterase family member 3 (O14638; physiological direction left-to-right; experimental; PMID:38749434); NT5E, 5'-nucleotidase (P21589; experimental; PMID:22997138, PMID:34403084); NT5C2, Cytosolic purine 5'-nucleotidase (P49902; physiological direction left-to-right; by similarity)
- Macrovipera lebetinus (Levantine viper) (Vipera lebetina): Snake venom 5'-nucleotidase (W8EFS0; experimental; PMID:25434533)
- Mus musculus (Mouse): Nt5c2, Cytosolic purine 5'-nucleotidase (Q3V1L4; physiological direction left-to-right; by similarity); Nt5e, 5'-nucleotidase (Q61503; by similarity); Enpp3, Ectonucleotide pyrophosphatase/phosphodiesterase family member 3 (Q6DYE8; physiological direction left-to-right; experimental; PMID:38749434)
- Pyrobaculum aerophilum (strain ATCC 51768 / DSM 7523 / JCM 9630 / CIP 104966 / NBRC 100827 / IM2): surE1, 5'-nucleotidase SurE 1 (Q8ZU79; experimental; PMID:12595266)
- Rattus norvegicus (Rat): Nt5c2, Cytosolic purine 5'-nucleotidase (D3ZMY7; physiological direction left-to-right; experimental; PMID:6260203); Nt5e, 5'-nucleotidase (P21588; experimental; PMID:1770988); Enpp3, Ectonucleotide pyrophosphatase/phosphodiesterase family member 3 (P97675; physiological direction left-to-right; by similarity)
- Bos taurus (Bovine): NT5C2, Cytosolic purine 5'-nucleotidase (O46411; physiological direction left-to-right; by similarity); ENPP3, Ectonucleotide pyrophosphatase/phosphodiesterase family member 3 (P15396; physiological direction left-to-right; by similarity); NT5E, 5'-nucleotidase (Q05927; by similarity)
- Pongo abelii (Sumatran orangutan) (Pongo pygmaeus abelii): ENPP3, Ectonucleotide pyrophosphatase/phosphodiesterase family member 3 (Q5R5M5; physiological direction left-to-right; by similarity); NT5C2, Cytosolic purine 5'-nucleotidase (Q5RA22; physiological direction left-to-right; by similarity)
- Saccharomyces cerevisiae (strain ATCC 204508 / S288c) (Baker's yeast): SMN1, 5'-nucleotidase SMN1 (P38887; by similarity)
- Schizosaccharomyces pombe (strain 972 / ATCC 24843) (Fission yeast): efn1, 5'-nucleotidase efn1 (Q9HDU9; curator inference; PMID:39660919)
- Xenopus laevis (African clawed frog): nt5c2, Cytosolic purine 5'-nucleotidase (Q6DKB0; physiological direction left-to-right; by similarity)
- Xenopus tropicalis (Western clawed frog) (Silurana tropicalis): nt5c2, Cytosolic purine 5'-nucleotidase (Q5EBF1; physiological direction left-to-right; by similarity)

Literature: PMID:16297670

These participants make up RHEA:27714: GMP + H2O = guanosine + phosphate
Gene Ontology function: GO:0008253 5'-nucleotidase activity
Cross-references: EcoCyc RXN-7609; MetaCyc RXN-7609; KEGG R01227
Specific form of: a ribonucleoside 5'-phosphate + H2O = a ribonucleoside + phosphate (RHEA:12484)
